MNXR151122: reaction in the MetaNetX namespace

Reaction: a proteinogenic amino acid + a peptide with a C-terminal L-proline = a lysosomal Pro-Xaa carboxypeptidase substrate + H2O
Not balanced or not checked.
Compounds:
- a proteinogenic amino acid (MNXM1075; metacycM:Amino-Acids-20), C2H4NO2*, charge 0, SMILES [*][C@H]([NH3+])C(=O)[O-]
- a peptide with a C-terminal L-proline (MNXM148820; metacycM:Protein-With-C-Terminal-Pro), C7H9N2O3*2, charge -1, SMILES [*]N[C@H]([*])C(=O)N1CCCC1C(=O)[O-]
- a lysosomal Pro-Xaa carboxypeptidase substrate (MNXM743920; metacycM:Lysosomal-PX-Carboxypeptidase-Substrates), C9H11N3O4*3, charge -1, SMILES [*]N[C@H]([*])C(=O)N1CCCC1C(=O)N[C@@H]([*])C(=O)[O-]
- H2O (WATER; mnx:WATER), H2O, charge 0, SMILES [H]O[H]
EC numbers: 3.4.16.2 (lysosomal Pro-Xaa carboxypeptidase); 3.4.17.16 (membrane Pro-Xaa carboxypeptidase)

The same reaction in each source database:
- MetaCyc 3.4.16.2-RXN: a lysosomal Pro-Xaa carboxypeptidase substrate + H2O => a peptide with a C-terminal L-proline + a proteinogenic amino acid
- MetaCyc 3.4.17.16-RXN: a membrane Pro-Xaa carboxypeptidase substrate + H2O => a peptide with a C-terminal L-proline + a proteinogenic amino acid
